# hsa-miR-3180

Organism: Homo sapiens
Source: DIANA-TarBase

Experimentally supported targets (2):
RPS27L, ADAMTS8
